MNXR142689: SA biomass 2 without ions or DGDG

Reaction: 20 ADP (MNXM40333) + 20 phosphate (MNXM9) = BIOMASS + 4.01 GMP (MNXM1101285) + 2.2 CMP (MNXM1103302) + 2.39 UMP (MNXM1104823) + 6.6 L-alanine (MNXM1105732) + 1.22 N-acetyl-alpha-D-glucosamine 1-phosphate (MNXM1105798) + 0.38 N-acetyl-D-glucosamine (MNXM1105935) + 5.21 L-leucine (MNXM1106761) + 1.78 UDP-N-acetyl-alpha-D-muramate (MNXM1107410) + 1.45 L-histidine (MNXM1107769) + 4.48 L-asparagine (MNXM1107821) + 2.12 L-proline (MNXM114) + 5.3 Glucosyl Phosphoglycerol (SA) (MNXM11696) + 0.23 D-Glucosamine 1-phosphate (MNXM1364051) + 0.38 D-glucose (MNXM1364061) + 5.45 L-lysine (MNXM1364268) + 4.48 L-aspartate (MNXM1364497) + 2.54 L-threonine (MNXM142) + 4.12 L-valine (MNXM199) + 0.73 dTMP (MNXM257) + 0.53 dCMP (MNXM266) + 3.51 glycine (MNXM29) + 8.72 L-glutamine (MNXM37) + 20 ATP (MNXM3) + 0.76 dAMP (MNXM432) + 2.86 Minor teichoic acid (acetylgalactosamine glucose phosphate, n=30) (MNXM5305) + 0.01 Phosphatidylananine SA (MNXM6379) + 0.01 Phosphatidylglycine SA (MNXM6380) + 0.01 Phosphatidylleucine SA (MNXM6381) + 0.15 Phosphatidyllysine SA (MNXM6382) + 1.27 (2S,6S)-2,6-diaminopimelate (MNXM644) + 3.11 AMP (MNXM728294) + 4.06 L-isoleucine (MNXM728337) + 0.6 dGMP (MNXM736654) + 2.6 L-serine (MNXM737787) + 0.79 L-cysteine (MNXM738068) + 1.94 L-methionine (MNXM738804) + 3.88 L-arginine (MNXM739527) + 9.68 L-glutamate (MNXM741173) + 1.27 L-tryptophan (MNXM741553) + 3.33 L-phenylalanine (MNXM741664) + 2.3 L-tyrosine (MNXM76) + 2.31 Phosphatidylglycerol (Ecoli) (MNXM90562) + 0.42 1,2-Diacylglycerol (E.coli) (MNXM90584) + 2.51 Cardiolipin (Ecoli) (MNXM91138) + 0.89 Phosphatidylethanolamine (ecoli) (MNXM91271) + 0.01 SA Free Fatty Acids (MNXM92650) + 20 H2O (WATER)
Not balanced or not checked.
Compounds:
- ADP (MNXM40333; chebi:456216), C10H12N5O10P2, charge -3, SMILES NC1=NC=NC2=C1N=CN2[C@@H]1O[C@H](COP(=O)([O-])OP(=O)([O-])[O-])[C@@H](O)[C@H]1O
- phosphate (MNXM9; chebi:43474), HO4P, charge -2, SMILES [H]OP(=O)([O-])[O-]
- BIOMASS (BIOMASS; mnx:BIOMASS)
- GMP (MNXM1101285; chebi:58115), C10H12N5O8P, charge -2, SMILES NC1=NC2=C(N=CN2[C@@H]2O[C@H](COP(=O)([O-])[O-])[C@@H](O)[C@H]2O)C(=O)N1
- CMP (MNXM1103302; chebi:60377), C9H12N3O8P, charge -2, SMILES NC1=NC(=O)N([C@@H]2O[C@H](COP(=O)([O-])[O-])[C@@H](O)[C@H]2O)C=C1
- UMP (MNXM1104823; chebi:57865), C9H11N2O9P, charge -2, SMILES O=C1C=CN([C@@H]2O[C@H](COP(=O)([O-])[O-])[C@@H](O)[C@H]2O)C(=O)N1
- L-alanine (MNXM1105732; chebi:57972), C3H7NO2, charge 0, SMILES C[C@H]([NH3+])C(=O)[O-]
- N-acetyl-alpha-D-glucosamine 1-phosphate (MNXM1105798; chebi:57776), C8H14NO9P, charge -2, SMILES CC(=O)N[C@H]1[C@@H](OP(=O)([O-])[O-])O[C@H](CO)[C@@H](O)[C@@H]1O
- N-acetyl-D-glucosamine (MNXM1105935; chebi:506227), C8H15NO6, charge 0, SMILES CC(=O)N[C@H]1C(O)O[C@H](CO)[C@@H](O)[C@@H]1O
- L-leucine (MNXM1106761; chebi:57427), C6H13NO2, charge 0, SMILES CC(C)C[C@H]([NH3+])C(=O)[O-]
- UDP-N-acetyl-alpha-D-muramate (MNXM1107410; chebi:70757), C20H28N3O19P2, charge -3, SMILES CC(=O)N[C@H]1[C@@H](OP(=O)([O-])OP(=O)([O-])OC[C@H]2O[C@@H](N3C=CC(=O)NC3=O)[C@H](O)[C@@H]2O)O[C@H](CO)[C@@H](O)[C@@H]1O[C@H](C)C(=O)[O-]
- L-histidine (MNXM1107769; chebi:57595), C6H9N3O2, charge 0, SMILES [NH3+][C@@H](CC1=CNC=N1)C(=O)[O-]
- L-asparagine (MNXM1107821; chebi:58048), C4H8N2O3, charge 0, SMILES NC(=O)C[C@H]([NH3+])C(=O)[O-]
- L-proline (MNXM114; chebi:60039), C5H9NO2, charge 0, SMILES O=C([O-])[C@@H]1CCC[NH2+]1
- Glucosyl Phosphoglycerol (SA) (MNXM11696; biggM:glcp_SA)
- D-Glucosamine 1-phosphate (MNXM1364051; biggM:gam1p), C6H14NO8P, charge 0, SMILES [NH3+]C1C(OP(=O)([O-])O)OC(CO)C(O)C1O
- D-glucose (MNXM1364061; chebi:4167), C6H12O6, charge 0, SMILES OC[C@H]1OC(O)[C@H](O)[C@@H](O)[C@@H]1O
- L-lysine (MNXM1364268; chebi:32551), C6H15N2O2, charge 1, SMILES [NH3+]CCCC[C@H]([NH3+])C(=O)[O-]
- L-aspartate (MNXM1364497; chebi:29991), C4H6NO4, charge -1, SMILES [NH3+][C@@H](CC(=O)[O-])C(=O)[O-]
- L-threonine (MNXM142; chebi:57926), C4H9NO3, charge 0, SMILES C[C@@H](O)[C@H]([NH3+])C(=O)[O-]
- L-valine (MNXM199; chebi:57762), C5H11NO2, charge 0, SMILES CC(C)[C@H]([NH3+])C(=O)[O-]
- dTMP (MNXM257; chebi:63528), C10H13N2O8P, charge -2, SMILES CC1=CN([C@H]2C[C@H](O)[C@@H](COP(=O)([O-])[O-])O2)C(=O)NC1=O
- dCMP (MNXM266; chebi:57566), C9H12N3O7P, charge -2, SMILES NC1=NC(=O)N([C@H]2C[C@H](O)[C@@H](COP(=O)([O-])[O-])O2)C=C1
- glycine (MNXM29; chebi:57305), C2H5NO2, charge 0, SMILES [NH3+]CC(=O)[O-]
- L-glutamine (MNXM37; chebi:58359), C5H10N2O3, charge 0, SMILES NC(=O)CC[C@H]([NH3+])C(=O)[O-]
- ATP (MNXM3; chebi:30616), C10H12N5O13P3, charge -4, SMILES NC1=NC=NC2=C1N=CN2[C@@H]1O[C@H](COP(=O)([O-])OP(=O)([O-])OP(=O)([O-])[O-])[C@@H](O)[C@H]1O
- dAMP (MNXM432; chebi:58245), C10H12N5O6P, charge -2, SMILES NC1=NC=NC2=C1N=CN2[C@H]1C[C@H](O)[C@@H](COP(=O)([O-])[O-])O1
- Minor teichoic acid (acetylgalactosamine glucose phosphate, n=30) (MNXM5305; biggM:tcam)
- Phosphatidylananine SA (MNXM6379; biggM:pala_SA)
- Phosphatidylglycine SA (MNXM6380; biggM:pgly_SA)
- Phosphatidylleucine SA (MNXM6381; biggM:pleu_SA)
- Phosphatidyllysine SA (MNXM6382; biggM:plys_SA)
- (2S,6S)-2,6-diaminopimelate (MNXM644; chebi:57609), C7H14N2O4, charge 0, SMILES [NH3+][C@@H](CCC[C@H]([NH3+])C(=O)[O-])C(=O)[O-]
- AMP (MNXM728294; chebi:456215), C10H12N5O7P, charge -2, SMILES NC1=NC=NC2=C1N=CN2[C@@H]1O[C@H](COP(=O)([O-])[O-])[C@@H](O)[C@H]1O
- L-isoleucine (MNXM728337; chebi:58045), C6H13NO2, charge 0, SMILES CC[C@H](C)[C@H]([NH3+])C(=O)[O-]
- dGMP (MNXM736654; chebi:57673), C10H12N5O7P, charge -2, SMILES NC1=NC2=C(N=CN2[C@H]2C[C@H](O)[C@@H](COP(=O)([O-])[O-])O2)C(=O)N1
- L-serine (MNXM737787; chebi:33384), C3H7NO3, charge 0, SMILES [NH3+][C@@H](CO)C(=O)[O-]
- L-cysteine (MNXM738068; chebi:35235), C3H7NO2S, charge 0, SMILES [NH3+][C@@H](CS)C(=O)[O-]
- L-methionine (MNXM738804; chebi:57844), C5H11NO2S, charge 0, SMILES CSCC[C@H]([NH3+])C(=O)[O-]
- L-arginine (MNXM739527; chebi:32682), C6H15N4O2, charge 1, SMILES NC(=[NH2+])NCCC[C@H]([NH3+])C(=O)[O-]
- L-glutamate (MNXM741173; chebi:29985), C5H8NO4, charge -1, SMILES [NH3+][C@@H](CCC(=O)[O-])C(=O)[O-]
- L-tryptophan (MNXM741553; chebi:57912), C11H12N2O2, charge 0, SMILES [NH3+][C@@H](CC1=CNC2=C1C=CC=C2)C(=O)[O-]
- L-phenylalanine (MNXM741664; chebi:58095), C9H11NO2, charge 0, SMILES [NH3+][C@@H](CC1=CC=CC=C1)C(=O)[O-]
- L-tyrosine (MNXM76; chebi:58315), C9H11NO3, charge 0, SMILES [NH3+][C@@H](CC1=CC=C(O)C=C1)C(=O)[O-]
- Phosphatidylglycerol (Ecoli) (MNXM90562; biggM:pg_EC)
- 1,2-Diacylglycerol (E.coli) (MNXM90584; biggM:12dgr_EC)
- Cardiolipin (Ecoli) (MNXM91138; biggM:clpn_EC)
- Phosphatidylethanolamine (ecoli) (MNXM91271; biggM:pe_EC)
- SA Free Fatty Acids (MNXM92650; biggM:SA_FREE_FA)
- H2O (WATER; mnx:WATER), H2O, charge 0, SMILES [H]O[H]

The same reaction in each source database:
- BiGG BIOMASS_SA_2b (SA biomass 2 without ions or DGDG): 20 ADP C10H12N5O10P2 + 20 H+ + 20 Phosphate = BIOMASS + 1.27 LL-2,6-Diaminoheptanedioate + 0.38 N-Acetyl-D-glucosamine + 1.22 N-Acetyl-D-glucosamine 1-phosphate + 6.6 L-Alanine + 3.11 AMP C10H12N5O7P + 3.88 L-Arginine + 4.48 L-Asparagine + 4.48 L-Aspartate + 20 ATP C10H12N5O13P3 + 2.2 CMP C9H12N3O8P + 0.79 L-Cysteine + 0.76 DAMP C10H12N5O6P + 0.53 DCMP C9H12N3O7P + 0.6 DGMP C10H12N5O7P + 0.73 DTMP C10H13N2O8P + 0.23 D-Glucosamine 1-phosphate + 0.38 D-Glucose + 8.72 L-Glutamine + 9.68 L-Glutamate + 3.51 Glycine + 4.01 GMP C10H12N5O8P + 20 H2O H2O + 1.45 L-Histidine + 4.06 L-Isoleucine + 5.21 L-Leucine + 5.45 L-Lysine + 1.94 L-Methionine + 3.33 L-Phenylalanine + 2.12 L-Proline + 2.6 L-Serine + 2.54 L-Threonine + 1.27 L-Tryptophan + 2.3 L-Tyrosine + 1.78 UDP-N-acetylmuramate + 2.39 UMP C9H11N2O9P + 4.12 L-Valine + 0.42 1,2-Diacylglycerol  (E.coli) + 0.01 SA Free Fatty Acids + 2.51 Cardiolipin (Ecoli) + 5.3 Glucosyl Phosphoglycerol (SA) + 0.01 Phosphatidylananine SA + 0.89 Phosphatidylethanolamine (ecoli) + 2.31 Phosphatidylglycerol (Ecoli) + 0.01 Phosphatidylglycine SA + 0.01 Phosphatidylleucine SA + 0.15 Phosphatidyllysine SA + 2.86 Minor teichoic acid (acetylgalactosamine glucose phosphate, n=30)
